Reactions and enzymes of one metabolic pathway
1. chlorophyllide a + phytyl diphosphate = chlorophyll a + diphosphate
   enzyme: chlorophyll synthase (EC 2.5.1.62) [Arabidopsis thaliana CHLG]
   note: natural substrates
   ids: KEGG R06284; MetaCyc RXN1F-66; BRENDA BR47669
2. divinyl chlorophyllide a + NADPH + H+ = monovinyl chlorophyllide a + NADP+
   enzyme: 3,8-divinyl protochlorophyllide a 8-vinyl-reductase (NADPH) (EC 1.3.1.75) [Arabidopsis thaliana DVR]
   note: natural substrates
   ids: KEGG R06272; MetaCyc RXN-5286; BRENDA BS426337
Gene names in square brackets are Swiss-Prot proteins with that EC number.

Pathway: chlorophyll a biosynthesis I (MetaCyc pathway; reactions matched in BKMS-react)